18alpha-glycyrrhetinic acid
Rodentia, Comparative Toxicogenomics Database, MeSH C119129

Effects on cell and tissue processes:
- 18alpha-glycyrrhetinic acid inhibits the reaction [Phenylephrine affects regulation of membrane potential], in Aorta, Endothelium, Vascular (PMID 11191623)
